# Human Diseases in ICD-11 Classification (part 5 of 7)
KEGG BRITE hierarchy br08403

[14 Diseases of the skin]
      Acne or related disorders
        ED80 Acne
          H01445 Acne vulgaris
        ED81 Acneiform inflammatory disorders
      ED90 Rosacea or related disorders
      ED91 Disorders of the sebaceous gland
      ED92 Disorders involving the apocrine follicular unit
        H00681 Acne inversa
      ED9Y Other specified disorders involving the hair follicle
        H00672 Pseudofolliculitis barbae
    Disorders of eccrine sweat glands or sweating
      EE00 Hyperhidrosis
      EE01 Hypohidrosis
        H01848 Acquired idiopathic generalized anhidrosis
        H02281 Isolated anhidrosis with normal sweat glands
      EE02 Miliaria
      EE0Y Other specified disorders of eccrine sweat glands or sweating
    Disorders of the nail or perionychium
      EE10 Acquired deformities of the nail plate
      EE11 Acquired abnormalities of nail colour
        H03009 Yellow nail syndrome
      EE12 Infections of the nail or perionychium
      EE13 Certain disorders affecting the nails or perionychium
      EE1Y Other specified disorders of the nail or perionychium
      EE1Z Disorders of the nail or perionychium, unspecified
    Disorders of epidermal integrity
      EE20 Acute cutaneous distension syndrome
      EE21 Epidermal fragility
  Disorders of the dermis or subcutis
    Disorders of cutaneous connective tissue
      EE40 Atrophy or degeneration of dermal or subcutaneous connective tissue
      EE41 Abnormalities of dermal elastin
        H00557 Cutis laxa
      Poikiloderma
        EE50 Acquired poikiloderma
      Fibromatoses or keloids
        EE60 Keloid or hypertrophic scars
        EE61 Superficial fibromatoses
        EE6Y Other specified fibromatous disorders of skin or soft tissue
          H00663 Restrictive dermopathy
          H01173 Stiff skin syndrome
        EE6Z Fibromatosis of skin or soft tissue, unspecified
      EE70 Perforating dermatoses
      EE7Y Other specified disorders of cutaneous connective tissue
    Histiocytic-granulomatous disorders of the skin
      EE80 Necrobiotic granulomatous skin disorders
      EE81 Dermal dendrocyte, Class IIa histiocytoses
      EE8Y Other specified histiocytic-granulomatous disorders of the skin
      EE8Z Histiocytic-granulomatous disorders of the skin, unspecified
    Benign dermal lymphocytic or lymphoplasmacytic infiltrations or proliferations
      EE90 Benign lymphocytic infiltration of the skin
      EE91 Lymphocytoma cutis
    Disorders of subcutaneous fat
      EF00 Panniculitis
      EF01 Lipoatrophy or lipodystrophy
        H01475 Lipodystrophy
      EF02 Certain noninflammatory disorders of subcutaneous fat
        H02941 Multiple symmetric lipomatosis with or without axonal peripheral neuropathy
      EF0Y Other specified disorders of subcutaneous fat
  Disorders of cutaneous blood or lymphatic vessels
    Malformations involving cutaneous blood vessels
      EF20 Acquired malformations of cutaneous blood vessels
      EF2Z Cutaneous vascular malformation, unspecified
    Purpura or bruising
      EF30 Purpura or bruising due to disorders of coagulation
      EF31 Traumatic purpura
      EF3Y Other specified purpura
      EF3Z Purpura of unspecified aetiology
    EF40 Vasculitis or capillaritis involving the skin
    Dermatoses attributable to hyperviscosity or microvascular occlusion
      EF50 Livedoid vasculopathy
      EF5Y Other specified dermatoses attributable to hyperviscosity or microvascular occlusion
    Dermatoses resulting from vascular insufficiency
      EF60 Ischaemic ulceration of skin
      Dermatoses due to venous disease
        EF70 Lower limb venous eczema
        EF7Y Other specified dermatoses due to venous disease
        EF7Z Dermatoses due to venous disease, unspecified
      EF9Y Other specified dermatoses resulting from vascular insufficiency
    Functional vascular disorders of the skin
      EG00 Vasodilatation of extremities
        H00771 Inherited erythromelalgia
      EG01 Vasoconstriction of extremities
      EG02 Flushing disorders
Skin disorders involving certain specific body regions
  Skin disorders involving the head and neck
    EG30 Skin disorders localised to the scalp
      H01446 Propionibacterium acnes infection
    Disorders of the external ear involving the skin
      Inflammatory disorders of the external ear
        EG40 Contact dermatitis of external ear
        EG4Y Other specified inflammatory disorder of external ear
        EG4Z Inflammatory disorder of external ear, unspecified
  Skin disorders involving the genital and perianal regions
    Dermatoses of the anus, perianal area or perineum
      EG60 Anal pruritus
      EG61 Infections of the anus or perianal skin
      EG62 Inflammatory dermatoses of the perianal area
      EG63 Sacrococcygeal pilonidal disease
    EG7Y Other specified skin disorders involving the genital and perianal regions
  EG9Y Skin disorders involving other specific body regions
  EG9Z Skin disorders involving certain specific body regions, unspecified
Skin disorders associated with pregnancy, the neonatal period or infancy
  Skin disorders specific to the perinatal or neonatal period
    Neonatal skin infection
      EH10 Neonatal viral infections involving the skin
      EH11 Neonatal pyogenic skin infections
      EH12 Neonatal fungal infections involving the skin
      EH1Z Neonatal skin infection, unspecified
    EH3Y Other specified skin disorders specific to the perinatal or neonatal period
  EH40 Dermatoses of infancy
Adverse cutaneous reactions to medication
  Drug eruptions
    EH60 Exanthematic drug eruption
    EH61 Drug-induced urticaria, angioedema or anaphylaxis
    EH62 Lichenoid drug eruption
    EH63 Stevens-Johnson syndrome or toxic epidermal necrolysis due to drug
    EH64 Drug-induced erythroderma
    EH65 DRESS syndrome
    EH66 Fixed drug eruption
    EH67 Acne or acneiform reactions attributable to drugs
    EH6Y Drug eruption of other specified type
    EH6Z Drug eruption of unspecified type
  EH70 Pigmentary abnormalities of skin due to drug
  EH71 Dermatoses precipitated by drug therapy
  EH72 Drug-induced hair abnormalities
  EH73 Drug-induced nail abnormalities
  EH74 Drug-induced oral conditions
  EH75 Photosensitivity due to drug
  EH76 Dermatoses associated with specific classes of medication
  EH77 Localised adverse cutaneous reactions to administration of drug
  EH78 Adverse cutaneous reactions to herbal, homoeopathic or other alternative therapies
  EH7Y Other specified adverse cutaneous reactions to medication
  EH7Z Unspecified adverse cutaneous reactions to medication
Skin disorders provoked by external factors
  EH90 Pressure ulceration
  EH92 Dermatoses provoked by friction or mechanical stress
  EH93 Dermatoses due to foreign bodies in the skin
  EH94 Scar of skin, not elsewhere classified
  Dermatoses provoked or exacerbated by exposure to cold
    EJ0Y Other specified dermatoses provoked or exacerbated by exposure to cold
  Dermatoses provoked by heat or electricity
    EJ10 Erythema ab igne
    EJ1Y Other specified dermatoses provoked by heat or electricity
  Dermatoses provoked by light or UV radiation
    Chronic effects of ultraviolet radiation on the skin
      EJ20 Photoaging of the skin
      EJ2Y Other specified chronic effects of ultraviolet radiation on the skin
    EJ30 Autoimmune or other photodermatoses
    Acute effects of ultraviolet radiation on normal skin
      EJ40 Sunburn
      EJ41 Burn from exposure to artificial source of ultraviolet radiation
      EJ4Z Acute effects of ultraviolet radiation on normal skin, unspecified
    EJ6Y Other specified dermatoses provoked by light or UV radiation
      H02131 UV-sensitive syndrome
  Dermatoses due to ionizing radiation
    EJ71 Chronic effects of ionizing radiation on the skin
    EJ7Z Dermatoses due to ionizing radiation, unspecified
  EK00 Allergic contact dermatitis
    H01357 Allergic contact dermatitis
  EK01 Photo-allergic contact dermatitis
  EK02 Irritant contact dermatitis
  EK10 Allergic contact urticaria
  EK11 Protein contact dermatitis
  EK12 Allergic contact sensitisation
  Phototoxic reactions to skin contact with photoactive agents
    EK20 Phototoxic reaction to fragrance or cosmetics
    EK2Y Phototoxic reaction to skin contact with other specified photoactive agent
    EK2Z Phototoxic dermatitis, unspecified
  EK50 Cutaneous reactions to venomous or noxious animals
  EK5Y Other specified skin disorders provoked by external factors
Benign proliferations, neoplasms and cysts of the skin
  EK70 Cutaneous cysts
  EK71 Skin tags or polyps
Disorders of the skin of uncertain or unpredictable malignant potential
  EK90 Actinic keratosis and other discrete epidermal dysplasias
    H02429 Actinic keratosis
  EK91 Dermatoses which may presage cutaneous lymphoma
  EK92 Histiocytoses of uncertain malignant potential
    H01168 Sea-blue histiocyte disease
Cutaneous markers of internal disorders
  Cutaneous markers of internal malignancy
    EL10 Paraneoplastic syndromes involving skin
    EL1Y Other specified cutaneous markers of internal malignancy
  EL3Y Other specified cutaneous markers of internal disorders
Postprocedural disorders of the skin
  EL50 Unsatisfactory surgical scar of skin
  EL51 Cutaneous flap necrosis
  EL52 Myocutaneous flap necrosis
  EL53 Skin graft failure
  EL54 Composite graft failure
  Adverse cutaneous effects of therapeutic ionizing irradiation
    EL60 Acute radiodermatitis following radiotherapy
    EL61 Chronic radiodermatitis following radiotherapy
    EL63 Radionecrosis of skin due to therapeutic ionizing irradiation
  Complications of cutaneous cosmetic procedures
    EL73 Unsatisfactory outcome from cutaneous cosmetic surgical procedure
  EL80 Adverse cutaneous effects of diagnostic procedures
EM0Y Other specified diseases of the skin
EM0Z Skin disease of unspecified nature

[15 Diseases of the musculoskeletal system or connective tissue]
Arthropathies
  Osteoarthritis
    FA00 Osteoarthritis of hip
    FA01 Osteoarthritis of knee
    FA02 Osteoarthritis of wrist or hand
    FA03 Osteoarthritis of other specified joint
    FA04 Oligoosteoarthritis
    FA05 Polyosteoarthritis
    FA0Z Osteoarthritis, unspecified
  Infection related arthropathies
    FA10 Direct infections of joint
      H01442 Septic arthritis
    FA11 Reactive arthropathies
    FA12 Postinfectious arthropathies
    FA13 Infectious spondyloarthritis
    FA1Y Other specified infection related arthropathies
    FA1Z Infection related arthropathies, unspecified
  Inflammatory arthropathies
    FA20 Rheumatoid arthritis
      H00630 Rheumatoid arthritis
    FA21 Psoriatic arthritis
    FA22 Polymyalgia rheumatica
      H01606 Polymyalgia rheumatica
    FA23 Adult-onset Still disease
      H01516 Adult onset Still disease
    FA24 Juvenile idiopathic arthritis
      H01672 Juvenile idiopathic arthritis
    FA25 Gout
      H01532 Gout
    FA26 Certain specified crystal arthropathies
      H01236 Familial articular chondrocalcinosis
    FA27 Certain specified inflammatory arthropathies
      H01507 Seronegative arthritis
    FA2Z Inflammatory arthropathies, unspecified
  Certain specified joint disorders or deformities of limbs
    FA30 Acquired deformities of fingers or toes
    FA31 Other acquired deformities of limbs
    FA32 Disorders of patella
    FA33 Internal derangement of knee
    FA34 Certain specified joint derangements
    FA35 Wear of articular bearing surface of joint prosthesis
    FA36 Effusion of joint
    FA37 Certain joint disorders, not elsewhere classified
    FA38 Arthropathy in diseases classified elsewhere
  FA5Z Arthropathies, unspecified
Conditions associated with the spine
  Structural disorders of spine
    FA70 Spinal deformities
    FA71 Torticollis
    FA72 Disorders of vertebra
      H01708 Diffuse idiopathic skeletal hyperostosis
    FA7Y Other specified structural disorders of spine
    FA7Z Structural disorders of spine, unspecified
  Degenerative condition of spine
    FA80 Intervertebral disc degeneration
      H02539 Intervertebral disc disease
    FA81 Spondylolysis
    FA82 Spinal stenosis
      H01711 Spinal stenosis
    FA83 Ossification of spinal ligaments
      H00431 Ossification of the posterior longitudinal ligament of spine
      H01707 Ossified ligamentum flavum
    FA84 Spondylolisthesis
    FA85 Spinal endplate defects
    FA8Y Other specified degenerative condition of spine
    FA8Z Degenerative condition of spine, unspecified
  Inflammation of spine
    FA90 Infection of vertebra
    FA91 Infection of intervertebral disc
    FA92 Inflammatory spondyloarthritis
      H01674 Ankylosing spondylitis
    FA9Y Other specified inflammation of spine
    FA9Z Inflammation of spine, unspecified
  Spondylopathies
    FB00 Ankylosis of spinal joint
    FB0Y Other specified spondylopathies
    FB0Z Spondylopathies, unspecified
  FB10 Spinal instabilities
  FB1Y Other specified conditions associated with the spine
  FB1Z Conditions associated with the spine, unspecified
Soft tissue disorders
  Disorders of muscles
    FB30 Infectious myositis
    FB31 Calcification or ossification of muscle
      H00441 Progressive osseous heteroplasia
      H00430 Fibrodysplasia ossificans progressiva
    FB32 Certain specified disorders of muscle
      H02452 Muscle hypertrophy
    FB33 Secondary disorders of muscle
    FB3Z Disorders of muscles, unspecified
  Disorders of synovium or tendon
    FB40 Tenosynovitis
    FB41 Spontaneous rupture of synovium or tendon
    FB42 Certain specified disorders of synovium or tendon
    FB43 Secondary disorders of synovium or tendon
    FB4Y Other specified disorders of synovium or tendon
    FB4Z Disorders of synovium or tendon, unspecified
  Miscellaneous specified soft tissue disorders
    FB50 Bursitis
    FB51 Fibroblastic disorders
    FB52 Soft tissue disorders in diseases classified elsewhere
    FB53 Shoulder lesions
    FB54 Enthesopathies of lower limb
    FB55 Certain specified enthesopathies
    FB56 Specified soft tissue disorders, not elsewhere classified
  FB6Z Soft tissue disorders, unspecified
Osteopathies or chondropathies
  FB80 Certain specified disorders of bone density or structure
    H00501 Fibrous dysplasia, polyostotic
    H01774 Hyperostosis corticalis generalisata
    H02609 Craniodiaphyseal dysplasia
    H02909 Hyperostosis cranialis interna
  FB81 Osteonecrosis
    H01709 Glucocorticoid-induced osteonecrosis
  FB82 Chondropathies
    H00448 Familial osteochondritis dissecans
    H01526 Legg-Calve-Perthes Disease
    H01529 Avascular necrosis of femoral head
    H01758 Relapsing polychondritis
  FB83 Low bone mass disorders
    H01593 Osteoporosis
    H03036 Childhood- or juvenile-onset osteoporosis with developmental delay
  FB84 Osteomyelitis or osteitis
  FB85 Paget disease of bone
    H00437 Paget disease of bone
  FB86 Disorders associated with bone growth
    H00457 Primary hypertrophic osteoarthropathy
    H00472 Torg syndrome
    H00614 Hyaline fibromatosis syndrome
    H00623 Hajdu-Cheney syndrome
    H01865 Multicentric carpotarsal osteolysis syndrome
    H02042 Familial expansile osteolysis
    H02089 Winchester syndrome
  FB8Y Other specified osteopathies or chondropathies
  FB8Z Osteopathies or chondropathies, unspecified
FC00 Certain specified acquired deformities of musculoskeletal system or connective tissue, not elsewhere classified
FC01 Postprocedural disorders of the musculoskeletal system
FC0Y Other specified diseases of the musculoskeletal system or connective tissue
FC0Z Diseases of the musculoskeletal system or connective tissue, unspecified

[16 Diseases of the genitourinary system]
Diseases of the female genital system
  Inflammatory disorders of the female genital tract
    GA00 Vulvitis
    GA01 Inflammatory disorders of the uterus, except cervix
    GA02 Vaginitis
    GA03 Diseases of Bartholin gland
    GA04 Cervicitis
    GA05 Female pelvic inflammatory diseases
    GA06 Pelvic peritoneal adhesions of unknown or combined origin
    GA07 Salpingitis or oophoritis
    GA0Z Inflammatory disorders of the female genital tract, unspecified
  GA10 Endometriosis
    H01639 Endometriosis
  GA11 Adenomyosis
  Noninflammatory disorders of female genital tract
    GA12 Female dyspareunia
    GA13 Acquired abnormalities of vulva or perineum
    GA14 Acquired abnormalities of vagina
    GA15 Acquired abnormalities of cervix uteri
    GA16 Acquired abnormalities of uterus, except cervix
    GA17 Acquired abnormalities of fallopian tube
    GA18 Acquired abnormalities of ovary
    GA19 Acquired abnormalities of broad ligament
    GA1Y Other specified noninflammatory disorders of female genital tract
    GA1Z Noninflammatory disorders of female genital tract, unspecified
  Abnormal uterine or vaginal bleeding
    GA20 Menstrual cycle bleeding disorders
    GA21 Nonmenstrual bleeding disorders
    GA22 Excessive menstruation with irregular cycle
    GA23 Anovulatory bleeding
    GA2Y Other specified abnormal uterine or vaginal bleeding
    GA2Z Abnormal uterine or vaginal bleeding, unspecified
  GA30 Menopausal or perimenopausal disorders
    H00627 Premature ovarian failure
  GA31 Female infertility
    H01897 Oocyte/zygote/embryo maturation arrest
    H02335 Preimplantation embryonic lethality
  GA32 Complications associated with medically assisted reproduction
    H01039 Ovarian hyperstimulation syndrome
  GA33 Recurrent pregnancy loss
  GA34 Female pelvic pain associated with genital organs or menstrual cycle
  Dermatoses of female genitalia
    GA40 Inflammatory dermatoses of the vulva
    GA41 Ulcerative or erosive disorders of the vulva
    GA42 Sensory disturbance of the vulva
    GA4Y Other specified dermatoses of female genitalia
  GA6Y Other specified diseases of the female genital system
  GA6Z Diseases of the female genital system, unspecified
Diseases of the male genital system
  Dermatoses of male genitalia
    GA80 Ulcerative disorders of the penis or scrotum
    GA81 Miscellaneous dermatoses of male genitalia
  Diseases of prostate
    GA90 Hyperplasia of prostate
    GA91 Inflammatory or other diseases of prostate
  GB00 Hydrocele or spermatocele
  GB01 Torsion of testis, epididymis or appendices
  GB02 Orchitis or epididymitis
  GB03 Atrophy of testis
  GB04 Male infertility
    H00890 Azoospermia
    H01208 Globozoospermia
    H01282 Spermatogenic failure
    H02534 Y-linked spermatogenic failure
  GB05 Redundant prepuce, phimosis or paraphimosis
  GB06 Certain specified disorders of penis
  GB07 Inflammatory disorders of male genital organs
  GB08 Vascular disorders of male genital organs
  GB0Y Other specified diseases of the male genital system
  GB0Z Diseases of the male genital system, unspecified
Disorders of breast
  GB20 Benign breast disease
  GB21 Inflammatory disorders of breast
  GB22 Hypertrophy of breast
  GB23 Certain specified disorders of breast
  GB2Y Other specified disorders of breast
Diseases of the urinary system
  Glomerular diseases
    GB40 Nephritic syndrome
      H01688 Rapidly progressive glomerulonephritis
    GB41 Nephrotic syndrome
      H00576 Pierson syndrome
      H01657 Nephrotic syndrome
      H01722 Galloway-Mowat syndrome
    GB42 Persistent proteinuria or albuminuria
    GB4Y Other specified glomerular diseases
      H00582 Benign familial hematuria
    GB4Z Glomerular diseases, unspecified
  Renal tubulo-interstitial diseases
    GB50 Acute tubulo-interstitial nephritis
    GB51 Acute pyelonephritis
    GB52 Acute tubular necrosis
    GB53 Acute renal papillary necrosis
    GB54 Tubulo-interstitial nephritis, not specified as acute or chronic
    GB55 Chronic tubulo-interstitial nephritis
      H02577 Karyomegalic interstitial nephritis
    GB56 Obstructive or reflux nephropathy
      H01037 Vesicoureteral reflux
    GB57 Nephrocalcinosis
    GB58 Pyonephrosis
    GB59 Renal or perinephric abscess
    GB5Y Other specified renal tubulo-interstitial diseases
    GB5Z Renal tubulo-interstitial diseases, unspecified
  Kidney failure
    GB60 Acute kidney failure
    GB61 Chronic kidney disease
      H01456 Diabetic nephropathy
      H02559 Microvascular complications of diabetes
    GB6Z Kidney failure, unspecified
  Urolithiasis
    GB70 Calculus of upper urinary tract
      H02145 Calcium oxalate nephrolithiasis
      H02626 Kalamiella piersonii infection
    GB71 Calculus of lower urinary tract
    GB7Z Urolithiasis, unspecified
  Cystic or dysplastic kidney disease
    GB80 Nonfamilial nongenetic cystic kidney disease
    GB81 Autosomal dominant polycystic kidney disease
      H00542 Polycystic kidney disease
    GB82 Autosomal dominant tubulointerstitial disease
      H00541 Autosomal dominant tubulointerstitial kidney disease
      H02012 Medullary cystic kidney disease
    GB83 Nephronophthisis
      H00537 Nephronophthisis
      H00538 Senior-Loken syndrome
    GB8Y Other specified cystic or dysplastic kidney disease
      H00542 Polycystic kidney disease
    GB8Z Cystic or dysplastic kidney disease, unspecified
  GB90 Certain specified disorders of kidney or ureter
    H01198 Fanconi renotubular syndrome
    H00239 Bartter syndrome
    H00241 Osteopetrosis with renal tubular acidosis
    H00243 Renal tubular acidosis type 4
    H00428 Distal renal tubular acidosis
    H00429 Proximal renal tubular acidosis
    H02310 Renal tubular acidosis
    H00888 Nephrolithiasis/osteoporosis, hypophosphatemic
    H00252 Congenital nephrogenic diabetes insipidus
    H00694 Dent disease
    H00948 Renal hypouricemia
    H02147 X-linked recessive nephrolithiasis with renal failure
    H02148 Low molecular weight proteinuria with hypercalciuria and nephrocalcinosis
    H02149 X-linked hypercalciuric nephrolithiasis
  Certain specified diseases of urinary system
    GC00 Cystitis
      H01551 Interstitial cystitis
    GC01 Other disorders of bladder
    GC02 Urethritis and urethral syndrome
    GC03 Urethral stricture
    GC04 Fistula of the genitourinary tract
    GC05 Prolapsed urethral mucosa
    GC06 Urethral diverticulum
    GC07 Urethral caruncle
    GC08 Urinary tract infection, site not specified
      H01176 Uncomplicated urinary tract infection
      H00279 Uropathogenic Escherichia coli (UPEC) infection
      H01339 Asymptomatic bacteriuria
    GC0Y Other diseases of urinary system
  GC2Z Diseases of the urinary system, unspecified
Other conditions of the genitourinary system
  Female pelvic floor dysfunction
    GC40 Pelvic organ prolapse
    GC41 Anorectal dysfunction associated with pelvic organ prolapse
    GC42 Sexual dysfunction associated with pelvic organ prolapse
    GC4Z Female pelvic floor dysfunction, unspecified
  GC50 Functional bladder disorders, not otherwise specified
  GC51 Female Genital Mutilation
Postprocedural disorders of genitourinary system
  GC70 Postoperative adhesions of vagina
  GC71 Prolapse of vaginal vault after hysterectomy
  GC72 Postprocedural urethral stricture
  GC73 Postprocedural pelvic peritoneal adhesions
  GC74 Malfunction or complication of external stoma of urinary tract
  GC75 Malfunction of the afferent segment of a continent urinary pouch
  GC76 Malfunction of the efferent segment of a continent urinary pouch
  GC77 Postprocedural nonmenstrual uterine bleeding
  GC78 Postprocedural acute female pelvic inflammatory disease
  GC79 Disorders of breast reduction
  GC7A Disorders of breast augmentation
  GC7B Postinterventional ischemia or infarction of kidney
  GC7C Caesarean scar defect of uterus
GC8Y Other specified diseases of the genitourinary system
GC8Z Diseases of the genitourinary system, unspecified

[17 Conditions related to sexual health]
Sexual dysfunctions
  HA00 Hypoactive sexual desire dysfunction
  HA01 Sexual arousal dysfunctions
  HA02 Orgasmic dysfunctions
  HA03 Ejaculatory dysfunctions
  HA0Y Other specified sexual dysfunctions
  HA0Z Sexual dysfunctions, unspecified
Sexual pain disorders
  HA20 Sexual pain-penetration disorder
  HA2Y Other specified sexual pain disorders
  HA2Z Sexual pain disorders, unspecified
HA40 Aetiological considerations in sexual dysfunctions and sexual pain disorders
Gender incongruence
  HA60 Gender incongruence of adolescence or adulthood
  HA61 Gender incongruence of childhood
  HA6Z Gender incongruence, unspecified
HA8Y Other specified conditions related to sexual health
HA8Z Conditions related to sexual health, unspecified

[18 Pregnancy, childbirth or the puerperium]
Abortive outcome of pregnancy
  JA00 Abortion
  JA01 Ectopic pregnancy
  JA02 Molar pregnancy
    H00289 Recurrent hydatidiform moles
  JA03 Missed abortion
  JA04 Blighted ovum or nonhydatidiform mole
  JA05 Complications following abortion, ectopic or molar pregnancy
  JA0Z Abortive outcome of pregnancy, unspecified
Oedema, proteinuria, or hypertensive disorders in pregnancy, childbirth, or the puerperium
  JA20 Pre-existing hypertension complicating pregnancy, childbirth or the puerperium
  JA21 Pre-eclampsia superimposed on chronic hypertension
  JA22 Gestational oedema or proteinuria without hypertension
  JA23 Gestational hypertension
  JA24 Pre-eclampsia
    H02937 Preeclampsia/eclampsia
  JA25 Eclampsia
  JA2Z Oedema, proteinuria, or hypertensive disorders in pregnancy, childbirth, or the puerperium, unspecified
Obstetric haemorrhage
  JA40 Haemorrhage in early pregnancy
  JA41 Antepartum haemorrhage
  JA42 Intrapartum haemorrhage
  JA43 Postpartum haemorrhage
  JA4Z Obstetric haemorrhage, unspecified
Certain specified maternal disorders predominantly related to pregnancy
  JA60 Excessive vomiting in pregnancy
  JA61 Venous complications in pregnancy
  JA62 Infections of genitourinary tract in pregnancy
  JA63 Diabetes mellitus in pregnancy
  JA64 Malnutrition in pregnancy
  JA65 Maternal care for other conditions predominantly related to pregnancy
    H02193 Intrahepatic cholestasis of pregnancy
  JA66 Clinical findings on antenatal screening of mother
  JA67 Complications of anaesthesia during pregnancy
  JA6Z Maternal disorders predominantly related to pregnancy, unspecified
Maternal care related to the fetus, amniotic cavity or possible delivery problems
  JA80 Maternal care related to multiple gestation
  JA81 Maternal care related to complications specific to multiple gestation
  JA82 Maternal care for malpresentation of fetus
  JA83 Maternal care for disproportion
  JA84 Maternal care for abnormality of pelvic organs
  JA85 Maternal care for fetal abnormality or damage
  JA86 Maternal care for other fetal problems
  JA87 Maternal care related to polyhydramnios
  JA88 Maternal care related to certain specified disorders of amniotic fluid or membranes
  JA89 Maternal care related to premature rupture of membranes
  JA8A Maternal care related to placental disorders
  JA8B Maternal care related to placenta praevia or low lying placenta
  JA8C Maternal care related to premature separation of placenta
  JA8D Maternal care related to false labour
  JA8E Maternal care related to prolonged pregnancy
  JA8Y Maternal care related to other specified fetus, amniotic cavity or possible delivery problems
  JA8Z Maternal care related to unspecified fetus, amniotic cavity or possible delivery problems
Complications of labour or delivery
  JB00 Preterm labour or delivery
  JB01 Failed induction of labour
  JB02 Abnormalities of forces of labour
  JB03 Long labour
  JB04 Obstructed labour due to malposition or malpresentation of fetus
  JB05 Obstructed labour due to maternal pelvic abnormality
  JB06 Obstructed labour due to other causes
  JB07 Labour or delivery complicated by fetal distress
  JB08 Labour or delivery complicated by umbilical cord complications
  JB09 Perineal laceration during delivery
  JB0A Certain specified obstetric trauma
  JB0B Retained placenta or membranes, without haemorrhage
  JB0C Complications of anaesthesia during labour or delivery
  JB0D Certain specified complications of labour or delivery, not elsewhere classified
  JB0Z Complications of labour or delivery, unspecified
Delivery
  JB20 Single spontaneous delivery
  JB21 Single delivery by forceps or vacuum extractor
  JB22 Single delivery by caesarean section
  JB23 Other assisted single delivery
  JB24 Multiple delivery
  JB2Z Delivery, unspecified
Complications predominantly related to the puerperium
  JB40 Infections in the puerperium
  JB41 Venous complications in the puerperium
  JB42 Obstetric embolism
  JB43 Complications of anaesthesia during the puerperium
  JB44 Certain specified complications of the puerperium
  JB45 Infections of breast associated with childbirth
  JB46 Certain specified disorders of breast or lactation associated with childbirth
    H01607 Galactorrhea
  JB4Z Complications predominantly related to the puerperium, unspecified
Certain obstetric conditions, not elsewhere classified
  JB60 Obstetric death of unspecified cause
  JB61 Death from any obstetric cause occurring more than 42 days but less than one year after delivery
  JB62 Death from sequelae of obstetric causes
  JB63 Maternal infectious diseases classifiable elsewhere but complicating pregnancy, childbirth or the puerperium
  JB64 Certain maternal diseases classifiable elsewhere but complicating pregnancy, childbirth or the puerperium
  JB65 Sequelae of complication of pregnancy, childbirth or the puerperium
  JB6Y Other specified obstetric conditions, not elsewhere classified
  JB6Z Unspecified obstetric condition

[19 Certain conditions originating in the perinatal period]
Fetus or newborn affected by maternal factors or by complications of pregnancy, labour or delivery
  KA00 Fetus or newborn affected by maternal conditions that may be unrelated to present pregnancy
  KA01 Fetus or newborn affected by maternal complications of pregnancy
  KA02 Fetus or newborn affected by complications of placenta
  KA03 Fetus or newborn affected by complications of umbilical cord
  KA04 Fetus or newborn affected by other abnormalities of membranes
  KA05 Fetus or newborn affected by certain complications of labour or delivery
  KA06 Fetus or newborn affected by noxious influences transmitted via placenta or breast milk
  KA07 Neonatal dermatoses due to maternal antibodies
  KA0Z Fetus or newborn affected by unspecified maternal factors or by complications of pregnancy, labour or delivery
Disorders of newborn related to length of gestation or fetal growth
  KA20 Disorders of newborn related to slow fetal growth or fetal malnutrition
  KA21 Disorders of newborn related to short gestation or low birth weight, not elsewhere classified
  KA22 Disorders of newborn related to long gestation or high birth weight
  KA2Y Other specified disorders of newborn related to length of gestation or fetal growth
  KA2Z Disorders of newborn related to length of gestation or fetal growth, unspecified
Birth injury
  KA40 Birth injury to central nervous system
  KA41 Birth injury to eye
  KA42 Birth injury to scalp
  KA43 Birth injury to skin or soft tissues
  KA44 Birth injury to peripheral nervous system
  KA45 Birth injury to skeleton
  KA46 Birth injury to other organs
  KA4Z Birth injury, unspecified
Infections of the fetus or newborn
  KA60 Sepsis of fetus or newborn
  KA61 Other bacterial infections of the fetus or newborn
  KA62 Viral infection in the fetus or newborn
  KA63 Fungal infection of fetus or newborn
  KA64 Parasitic diseases in the fetus or newborn
  KA65 Neonatal infections of certain specified sites
  KA6Y Other specified infections of the fetus or newborn
  KA6Z Infections of the fetus or newborn, unspecified
Haemorrhagic or haematological disorders of fetus or newborn
  KA80 Fetal blood loss
  KA81 Umbilical haemorrhage of newborn
  KA82 Intracranial nontraumatic haemorrhage of fetus or newborn
  KA83 Certain specified neonatal haemorrhages
  KA84 Haemolytic disease of fetus or newborn
    H02799 Rh-induced hemolytic disease of the fetus and newborn
  KA85 Hydrops fetalis due to haemolytic disease
  KA86 Neonatal kernicterus
  KA87 Neonatal hyperbilirubinaemia
    H02152 Transient familial neonatal hyperbilirubinemia
  KA88 Disseminated intravascular coagulation of fetus or newborn
  KA89 Transient neonatal thrombocytopaenia
  KA8A Polycythaemia neonatorum
  KA8B Anaemia of prematurity
  KA8C Congenital hypoplastic anaemia
  KA8D Transient neonatal neutropaenia
  KA8E Alloimmune neonatal neutropaenia
  KA8F Neonatal vitamin K deficiency
  KA8Y Other specified haemorrhagic or haematological disorders of fetus or newborn
  KA8Z Haemorrhagic or haematological disorders of fetus or newborn, unspecified
Neurological disorders specific to the perinatal or neonatal period
  KB00 Neonatal cerebral ischaemia
  KB01 Periventricular cysts of newborn
  KB02 Neonatal cerebral leukomalacia
  KB03 Neonatal encephalopathy, not elsewhere classified
    H01211 MECP2-related severe neonatal encephalopathy
  KB04 Hypoxic ischaemic encephalopathy of newborn
  KB05 Neonatal hydrocephalus
  KB06 Neonatal seizures
  KB07 Compression of brain in neonate
  KB08 Disorders of muscle tone of newborn
  KB0Y Other specified neurological disorders specific to the perinatal or neonatal period
  KB0Z Neurological disorders specific to the perinatal or neonatal period, unspecified
Respiratory disorders specific to the perinatal or neonatal period
  KB20 Intrauterine hypoxia
  KB21 Birth asphyxia
  KB22 Metabolic acidaemia in newborn
  KB23 Respiratory distress of newborn
  KB24 Congenital pneumonia
  KB25 Neonatal tracheitis
  KB26 Neonatal aspiration syndromes
  KB27 Pulmonary air leak or related conditions originating in the perinatal period
  KB28 Pulmonary haemorrhage originating in the perinatal period
  KB29 Chronic respiratory disease originating in the perinatal period
  KB2A Apnoea of newborn
  KB2B Primary atelectasis of newborn
  KB2C Cyanotic attacks of newborn
  KB2D Respiratory failure of newborn
  KB2E Respiratory arrest of newborn
  KB2F Congenital lung or lobar atelectasis
  KB2G Tracheal haemorrhage of newborn due to airway trauma
  KB2H Acquired vocal cord paralysis in newborn
  KB2J Airway obstruction in the neonate due to airway abnormality
  KB2K Pulmonary cysts in newborn
  KB2Y Other specified respiratory disorders specific to the perinatal or neonatal period
  KB2Z Respiratory disorders specific to the perinatal or neonatal period, unspecified
Cardiovascular disorders present in the perinatal or neonatal period
  KB40 Neonatal cardiac failure
  KB41 Cardiac arrhythmias in the neonate
  KB42 Persistent pulmonary hypertension of the newborn
  KB44 Transient myocardial ischaemia of newborn
  KB45 Neonatal hypertension
  KB46 Neonatal hypotension
  KB47 Benign or innocent cardiac murmurs in newborn
  KB48 Patent arterial duct of prematurity
  KB4Y Other specified cardiovascular disorders present in the perinatal or neonatal period
  KB4Z Cardiovascular disorders present in the perinatal or neonatal period, unspecified
Transitory endocrine or metabolic disorders specific to fetus or newborn
  KB60 Transitory disorders of carbohydrate metabolism specific to fetus or newborn
    H00513 Transient neonatal diabetes mellitus
    H00512 Permanent neonatal diabetes mellitus
    H01377 Mitchell-Riley syndrome
  KB61 Transitory neonatal disorders of calcium or magnesium metabolism
  KB62 Transitory neonatal disorders of thyroid function
  KB63 Certain specified transitory neonatal electrolyte or metabolic disturbances
  KB64 Transitory neonatal hypoparathyroidism
  KB6Z Transitory endocrine or metabolic disorders specific to fetus or newborn, unspecified
Digestive system disorders of fetus or newborn
  KB80 Gastro-oesophageal reflux disease in newborn
  KB81 Oesophagitis in newborn
  KB82 Prenatal gastric perforation
  KB83 Postnatal gastric perforation
  KB84 Postnatal isolated ileal perforation
  KB85 Prenatal intrauterine intestinal perforation
  KB86 Postnatal intestinal perforation
  KB87 Intestinal obstruction of newborn
    H03054 Meconium ileus
  KB88 Necrotising enterocolitis of newborn
  KB89 Neonatal malabsorption syndromes
    H01469 Short bowel syndrome
    H01477 Congenital short bowel syndrome
  KB8A Neonatal haematemesis or melaena due to swallowed maternal blood
  KB8B Neonatal peritonitis
  KB8C Noninfectious neonatal diarrhoea
    H01174 Congenital diarrhea
  KB8Y Other specified digestive system disorders of fetus or newborn
    H02730 Severe congenital liver disease
  KB8Z Digestive system disorders of fetus or newborn, unspecified
Genitourinary system disorders specific to the perinatal or neonatal period
  KC00 Congenital hydrocele
  KC01 Congenital renal failure
  KC0Y Other specified genitourinary system disorders specific to the perinatal or neonatal period
  KC0Z Genitourinary system disorders specific to the perinatal or neonatal period, unspecified
Disorders involving the integument of fetus or newborn
  KC20 Conditions involving the umbilical cord
  KC21 Inflammatory dermatoses of the newborn
  KC22 Neonatal disorders of subcutaneous fat
  KC23 Neonatal disorders of the oral mucosa
  KC24 Neonatal nutritional disorders affecting the skin
  Skin disorders associated with prematurity
    KC30 Skin fragility of prematurity
    KC31 Congenital erosive or vesicular dermatosis healing with reticulated supple scarring
    KC3Y Other specified skin disorders associated with prematurity
  KC40 Miscellaneous skin disorders in the neonate
  KC41 Miscellaneous specified conditions of integument specific to fetus or newborn
  Iatrogenic injuries involving the skin of the neonate
    Postnatal iatrogenic skin injury
      KC50 Neonatal phototherapy burn
      KC5Y Other specified postnatal iatrogenic skin injury
      KC5Z Postnatal iatrogenic skin injury, unspecified
    KC7Y Other specified iatrogenic injuries involving the skin of the neonate
  KC9Z Disorders involving the integument of fetus or newborn, unspecified
Disturbances of temperature regulation of newborn
  KD10 Environmental hyperthermia of newborn
  KD11 Fever of newborn
  KD12 Hypothermia of newborn
  KD1Y Other specified disturbances of temperature regulation of newborn
  KD1Z Disturbances of temperature regulation of newborn, unspecified
Certain disorders originating in the perinatal period
  KD30 Birth depression
  KD31 Wide cranial sutures of newborn
  KD32 Feeding problems of newborn
  KD33 Jittery baby, not elsewhere classified
  KD34 Reactions or intoxications due to drugs administered to fetus or newborn
  KD35 Neonatal withdrawal syndrome from maternal use of drugs of addiction
  KD36 Withdrawal symptoms from therapeutic use of drugs in newborn
  KD37 Exposure to tobacco smoke in the perinatal period
  KD38 Meconium staining
  KD39 Complications of intrauterine procedures, not elsewhere classified
  KD3A Termination of pregnancy, affecting surviving fetus or newborn
  KD3B Fetal death, cause not specified
  KD3C Vomiting in newborn
  KD3Y Other specified disorders originating in the perinatal period
KD5Z Conditions originating in the perinatal or neonatal period, unspecified

[20 Developmental anomalies]
Structural developmental anomalies primarily affecting one body system
  Structural developmental anomalies of the nervous system
    LA00 Anencephaly or similar anomalies
      H02120 Anencephaly
    LA01 Cephalocele
    LA02 Spina bifida
      H00262 Neural tube defects, folate-sensitive
      H02563 Neural tube defects
    LA03 Arnold-Chiari malformation type II
      H01561 Chiari malformation
    LA04 Congenital hydrocephalus
      H01677 Congenital hydrocephalus
      H02458 Hydrocephalus due to congenital stenosis of aqueduct of Sylvius
    LA05 Cerebral structural developmental anomalies
      H00269 Primary microcephaly
      H01833 Hemimegalencephaly
      H02446 Autosomal recessive macrocephaly/megalencephaly syndrome
      H00267 Holoprosencephaly
      H00263 Acrocallosal syndrome
      H01835 Neuronal migration disorder
      H00271 Polymicrogyria
      H01251 Focal cortical dysplasia of Taylor
      H01881 Complex cortical dysplasia with other brain malformations
      H00270 Periventricular nodular heterotopia
      H00839 Porencephaly
      H01160 Schizencephaly
      H01870 Microhydranencephaly
      H02501 Occipital cortical malformation
    LA06 Cerebellar structural developmental anomalies
      H01678 Dandy-Walker syndrome
    LA07 Structural developmental anomalies of the neurenteric canal, spinal cord or vertebral column
      H01675 Syringomyelia
      H01561 Chiari malformation
      H01893 Lateral meningocele syndrome
    LA0Y Other specified structural developmental anomalies of the nervous system
      H02494 Alkuraya-Kucinskas syndrome
    LA0Z Structural developmental anomalies of the nervous system, unspecified
  Structural developmental anomalies of the eye, eyelid or lacrimal apparatus
    LA10 Structural developmental anomalies of ocular globes
      H01027 Microphthalmia
      H02172 Nanophthalmos
    LA11 Structural developmental anomalies of the anterior segment of eye
      H01114 Ocular coloboma
      H01029 Cornea plana congenita
      H02104 Megalocornea
      H00620 Axenfeld-Rieger syndrome
      H01159 Anterior segment dysgenesis
      H00635 Aniridia
      H00961 Posterior polymorphous corneal dystrophy
      H01075 Peters anomaly
    LA12 Structural developmental anomalies of lens or zonula
      H00676 Congenital primary aphakia
      H00662 Ectopia lentis
    LA13 Structural developmental anomalies of the posterior segment of eye
      H02112 Persistent hyperplastic primary vitreous
      H00589 Familial exudative vitreoretinopathy
      H02475 Retinoschisis
      H02880 Retinal arterial tortuosity
      H02203 Optic nerve hypoplasia
      H02270 Cavitary optic disc anomalies
      H01256 Foveal hypoplasia
      H02231 Optic disc anomalies with retinal and/or macular dystrophy
    LA14 Structural developmental anomalies of eyelid, lacrimal apparatus or orbit
      H02852 Unilateral or bilateral isolated cryptophthalmos
      H00677 Aplasia of lacrimal and salivary glands
      H02514 Lacrimal duct defect
    LA1Y Other specified structural developmental anomalies of the eye, eyelid or lacrimal apparatus
      H02882 Microspherophakia and/or megalocornea, with ectopia lentis and with or without secondary glaucoma
    LA1Z Structural developmental anomalies of the eye, eyelid or lacrimal apparatus, unspecified
  Structural developmental anomalies of the ear
    LA20 Structural anomaly of eustachian apparatus
    LA21 Minor anomalies of pinnae
    LA22 Structural developmental anomalies of ear causing hearing impairment
      H02115 Congenital aural atresia
    LA23 Otocephaly
      H02118 Agnathia-otocephaly complex
    LA24 Accessory auricle
    LA2Y Other specified structural developmental anomalies of the ear
    LA2Z Structural developmental anomalies of the ear, unspecified
  Structural developmental anomalies of the face, mouth or teeth
    LA30 Structural developmental anomalies of teeth and periodontal tissues
      H00625 Tooth agenesis
      H00652 Solitary median maxillary central incisor syndrome
      H00615 Amelogenesis imperfecta
      H00618 Amelogenesis imperfecta hypoplastic-hypomaturation with taurodontism
      H01015 Jalili syndrome
      H02348 Dentin dysplasia
      H00432 Hereditary dentine disorders
      H03055 Taurodontism, microdontia, and dens invaginatus
      H03061 Lobodontia
      H03112 Dental radicular dysplasia
    LA31 Structural developmental anomalies of mouth or tongue
    Clefts of lip, alveolus or palate
      LA40 Cleft lip
        H00516 Cleft lip and/or cleft palate
      LA41 Cleft lip and alveolus
        H00516 Cleft lip and/or cleft palate
      LA42 Cleft palate
        H00516 Cleft lip and/or cleft palate
        H00909 Cleft palate with ankyloglossia
      LA4Y Other specified clefts of lip, alveolus or palate
      LA4Z Clefts of lip, alveolus or palate, unspecified
    LA50 Congenital velopharyngeal incompetence
    LA51 Facial clefts
      H02202 Oblique facial cleft
    LA52 Facial asymmetry
      H03072 Hemifacial myohyperplasia
    LA53 Macrocheilia
    LA54 Microcheilia
    LA55 Compression facies
    LA56 Pierre Robin syndrome
    LA5Y Other specified structural developmental anomalies of the face
    LA5Z Structural developmental anomalies of the face, unspecified
  Structural developmental anomalies of the neck
    LA60 Webbed neck
    LA61 Congenital sternomastoid tumour
    LA62 Congenital torticollis
    LA6Y Other specified structural developmental anomalies of the neck
    LA6Z Structural developmental anomalies of the neck, unspecified
  Structural developmental anomalies of the respiratory system
    LA70 Structural developmental anomalies of the nose or cavum
      H01017 Choanal atresia and lymphedema
    LA71 Structural developmental anomalies of larynx
    LA72 Laryngotracheooesophageal cleft
    LA73 Structural developmental anomalies of trachea
      H02600 Congenital tracheal stenosis
    LA74 Structural developmental anomalies of bronchi
    LA75 Structural developmental anomalies of lungs
      H02906 Polycystic lung disease
      H00564 Primary ciliary dyskinesia
    LA76 Structural developmental anomalies of pleura
    LA77 Congenital cyst of mediastinum
    LA7Y Other specified structural developmental anomalies of the respiratory system
    LA7Z Structural developmental anomalies of the respiratory system, unspecified
  Structural developmental anomalies of the circulatory system
    Structural developmental anomaly of heart or great vessels
      LA80 Anomalous position-orientation of heart
      LA81 Abnormal ventricular relationships
      LA82 Total mirror imagery
      LA83 Right isomerism
      LA84 Left isomerism
        H01764 Polysplenia syndrome
      LA85 Congenital anomaly of an atrioventricular or ventriculo-arterial connection
        H01786 Congenitally corrected transposition of the great arteries
        H00550 Complete transposition of the great arteries
        H00918 Double-outlet right ventricle
        H01736 Persistent truncus arteriosus
      LA86 Congenital anomaly of mediastinal vein
        H02605 Congenital pulmonary venous stenosis
      LA87 Congenital anomaly of an atrioventricular valve or atrioventricular septum
        H02230 X-linked cardiac valvular dysplasia
        H02602 Congenital tricuspid valve stenosis
        H01783 Ebstein anomaly
        H02603 Congenital mitral valve stenosis
        H00547 Atrioventricular septal defect
      LA88 Congenital anomaly of a ventricle or the ventricular septum
        H00549 Tetralogy of Fallot
        H01803 Pulmonary atresia with ventricular septal defect
        H01926 Ventricular septal defect
      LA89 Functionally univentricular heart
        H01787 Univentricular heart
        H01785 Tricuspid atresia
        H01272 Hypoplastic left heart syndrome
        H02375 Cardiac valvular dysplasia
      LA8A Congenital anomaly of a ventriculo-arterial valve or adjacent regions
        H01802 Pulmonary atresia with intact ventricular septum
        H00554 Aortic valve disease
        H00553 Congenital supravalvular aortic stenosis
      LA8B Congenital anomaly of great arteries including arterial duct
        H01630 Patent ductus arteriosus
        H02601 Pulmonary arterial sling
      LA8C Congenital anomaly of coronary artery
      LA8D Congenital pericardial anomaly
      LA8E Congenital anomaly of atrial septum
